Relations of Homo sapiens EIF4G3 in Comparative Toxicogenomics Database, through Pathway Commons
This database curates links between chemicals and genes. Its gene-to-gene pairs are inferred by rule, often only because both genes are linked to the same chemical, so the cited papers may not show a direct effect.

EIF4G3 has its state changed by AQP7 [PMID 11972053, 32406909]; AQP9 [PMID 11972053, 19341753, 32406909]; AS3MT [PMID 28537708, 32406909]; CTSL [PMID 23968587, 32406909]; GSTO1 [PMID 16930657, 32406909]; OGA; PNP [PMID 12928150, 19248796, 32406909]; SLCO1B1 [PMID 16479312, 32406909].
EIF4G3 is affected by 1-chloro-2,4-dinitrobenzene; 2,3,7,8-tetrachlorodibenzodioxine [PMID 11007951, 15328365]; 4,4'-sulfonyldiphenol [PMID 31601247]; FR900359 [PMID 37730182]; Zinc deficiency [PMID 22171008]; aflatoxin B1 [PMID 27153756, 30157460]; all-trans-retinoic acid [PMID 23724009]; arsenite(3-) [PMID 32406909]; auramine O [PMID 28722353]; benzo[a]pyrene [PMID 20064835, 20106945, 21632981, 30157460]; bisphenol A [PMID 31601247]; cadmium atom [PMID 35301059, 37325564]; carbamazepine [PMID 24752500]; cisplatin [PMID 19561079, 27594783]; cobalt dichloride [PMID 19320972, 19376846]; copper(II) sulfate [PMID 19549813, 21595052]; coumarin [PMID 35688186]; coumestrol [PMID 19167446]; cycloheximide [PMID 11007951]; diclofenac [PMID 24752500]; doxorubicin [PMID 29803840]; enzyme inhibitor [PMID 23301498]; formaldehyde [PMID 23649840, 27664576]; fulvestrant [PMID 31601247]; hydralazine [PMID 17183730].
EIF4G3 is affected by ivermectin [PMID 32959892]; methylmercury chloride [PMID 28001369]; nickel atom [PMID 25583101]; paracetamol [PMID 21420995, 22230336]; ribonucleotide; sodium dichromate [PMID 17685462]; sunitinib [PMID 31533062]; testosterone enanthate [PMID 17440010]; trichostatin A [PMID 24935251]; valproic acid [PMID 17183730, 29154799].
EIF4G3 is in a complex with G3BP1.